Immunometabolic Therapeutic Targets of Graft-versus-Host Disease (GvHD)
Immunometabolic Therapeutic Targets of Graft-versus-Host Disease (GvHD). Kudakwashe Mhandire, et al. Metabolites. 2021 Nov;11(11):736. PMC8619522, F1

Potential T cell metabolism therapeutic targets in GvHD. Alloreactive T cells undergo a shift in metabolism characterized by an upregulation of glycolysis, along with increased reliance on glutamine and fatty acid metabolism. Regulators of these metabolic pathways serve as promising drug targets for the treatment of GvHD. The upregulation of glycolysis is mediated by the transcription factor HIF-1α and the nutrient sensor mTOR, which may be targeted by echinomycin and rapamycin, respectively. The drugs PFK15, 3PO, and 2-DG also interfere with glycolysis. PFK15 and 3PO are both inhibitors of PFKFB3, and 2-DG inhibits the glycolytic enzymes hexokinase and glucose-6-phosphate isomerase. Fatty acid metabolism is regulated by the acetyl CoA carboxylases and the nutrient sensor AMPK. Soraphen A is an ACC1inhibitor, which promotes FAO while suppressing fatty acid synthesis. Metformin is an AMPK agonist, which similarly upregulates fatty acid oxidation. Etomoxir is an inhibitor of fatty acid oxidation and may offer therapeutic benefits in GvHD. Glutamine metabolism may be another promising pathway for therapeutic targeting in GvHD. DON, an inhibitor of glutamine-utilizing enzymes, has been shown to suppress Th17 proliferation in mice, but its therapeutic benefits have yet to be tested in the context of GvHD. ACC1, acetyl coenzyme A carboxylase 1; acetyl-CoA, acetyl coenzyme A; Akt, Protein Kinase B; AMPK, adenosine monophosphate-activated protein kinase; ASCT2, alanine/serine/cysteine transporter 2; 2-DG, 2-deoxy-d-glucose; DON, 6-diazo-5-oxo-l-norleucine; FAO, fatty acid oxidation; FAS, fatty acid synthesis; Glut1/Glut3, glucose transporter 1/glucose transporter 3; HIF-1α, hypoxia inducible factor 1-alpha; mTOR, mechanistic target of rapamycin; PFK15, 1-(4-pyridinyl)-3-(2-quinolinyl)-2-propen-1-one; PI3K, phosphoinositide 3-kinase; 3PO, 3-(3-pyridinyl)-1-(4-pyridinyl-2-propen-1-one); SorA, Soraphen A; TCA cycle, tricarboxylic acid cycle.
